Pathway: pimeloyl-CoA biosynthesis
Organism: Staphylococcus aureus (strain NCTC 8325 / PS 47)

Class: Metabolic intermediate metabolism

Sub-pathway: pimeloyl-CoA from pimelate
Step 1 of 1: 6-carboxyhexanoate--CoA ligase, gene bioW (SAOUHSC_02712), UniProt Q2FVJ9, EC 6.2.1.14
  heptanedioate + ATP + CoA = 6-carboxyhexanoyl-CoA + AMP + diphosphate [RHEA:14781]
  Cofactors: Mg(2+)
  Function: Catalyzes the transformation of pimelate into pimeloyl-CoA with concomitant hydrolysis of ATP to AMP.
  Evidence for the pathway: by sequence model
